MNXR123481: 6-O-trans-keto-mycolyl-trehalose-6-phosphatase

Reaction: 6-O-trans-keto-mycolyl-trehalose 6-phosphate (MNXM10385) + H2O (WATER) = trehalose-trans-keto-mono-mycolate (MNXM7834) + phosphate (MNXM9)
Mass and charge balanced.
Compounds:
- 6-O-trans-keto-mycolyl-trehalose 6-phosphate (MNXM10385; metacycM:CPD1G-774), C98H187O17P, charge -2, SMILES CCCCCCCCCCCCCCCCCCCCCCCCCCC(C(=O)OC[C@H]1O[C@H](O[C@H]2O[C@H](COP(=O)([O-])[O-])[C@@H](O)[C@H](O)[C@H]2O)[C@H](O)[C@@H](O)[C@@H]1O)[C@H](O)CCCCCCCCCCCCCCCCC1CC1C(C)CCCCCCCCCCCCCCCCC(=O)C(C)CCCCCCCCCCCCCCCCC
- H2O (WATER; mnx:WATER), H2O, charge 0, SMILES [H]O[H]
- trehalose-trans-keto-mono-mycolate (MNXM7834; metacycM:CPD1G-1354), C98H188O14, charge 0, SMILES CCCCCCCCCCCCCCCCCCCCCCCCCCC(C(=O)OC[C@H]1O[C@H](O[C@H]2O[C@H](CO)[C@@H](O)[C@H](O)[C@H]2O)[C@H](O)[C@@H](O)[C@@H]1O)[C@H](O)CCCCCCCCCCCCCCCCC1CC1C(C)CCCCCCCCCCCCCCCCC(=O)C(C)CCCCCCCCCCCCCCCCC
- phosphate (MNXM9; chebi:43474), HO4P, charge -2, SMILES [H]OP(=O)([O-])[O-]
EC numbers: 3.1.3.12 (trehalose-phosphatase)

The same reaction in each source database:
- MetaCyc RXN1G-1439: 6-O-trans-keto-mycolyl-trehalose 6-phosphate + H2O => trehalose-trans-keto-mono-mycolate + phosphate
- ModelSEED rxn26564 (6-O-trans-keto-mycolyl-trehalose-6-phosphatase; RXN1G-1439.c): H2O + 6-O-trans-keto-mycolyl-trehalose-6-phosphate = Phosphate + trehalose-trans-keto-mono-mycolate
- ModelSEED rxn38564 (6-O-trans-keto-mycolyl-trehalose-6-phosphatase; RXN1G-1439.e): H2O + 6-O-trans-keto-mycolyl-trehalose-6-phosphate = Phosphate + trehalose-trans-keto-mono-mycolate
